Lipopolysaccharide Biosynthesis / Recycling in Escherichia coli O26:H11 str. 11368
Subsystem of iECO26_1355, a genome-scale metabolic model of Escherichia coli O26:H11 str. 11368. It holds 56 reactions and 43 genes.

1. Core oligosaccharide lipid A transport via ABC system (periplasm)
   ATP [cytosol] + Core oligosaccharide lipid A [cytosol] + H2O [cytosol] → ADP [cytosol] + Core oligosaccharide lipid A [periplasm] + H+ [cytosol] + Phosphate [cytosol]
   Genes: msbA

2. Lipid A core kinase (periplasm)
   Core oligosaccharide lipid A + Undecaprenyl diphosphate → Core oligosaccharide lipid A diphosphate + Undecaprenyl phosphate  (periplasm)
   Genes: yeiU

3. Core oligosaccharide lipid A diphosphate transport via ABC system (periplasm to extracellular)
   ATP [cytosol] + Core oligosaccharide lipid A diphosphate [periplasm] + H2O [cytosol] → ADP [cytosol] + Core oligosaccharide lipid A diphosphate [extracellular space] + H+ [cytosol] + Phosphate [cytosol]
   Genes: lptA and lptB and lptC and lptF and lptG

4. Undecaprenyl phosphate transport (cytoplasm to periplasm)
   Undecaprenyl phosphate [periplasm] → Undecaprenyl phosphate [cytosol]

5. Undecaprenyl phosphate-L-Ara4FN transferase
   Undecaprenyl phosphate + Uridine 5''-diphospho-{beta}-4-deoxy-4-formamido-L-arabinose → Undecaprenyl phosphate-4-amino-4-formyl-L-arabinose + UDP  (cytosol)
   Genes: arnC

6. Undecaprenyl phosphate-L-Ara4FN formylase
   H2O + Undecaprenyl phosphate-4-amino-4-formyl-L-arabinose → Formate + Undecaprenyl phosphate-4-amino-4-deoxy-L-arabinose  (cytosol)
   Genes: arnD

7. Transport (cytoplasm to periplasm)
   Undecaprenyl phosphate-4-amino-4-deoxy-L-arabinose [cytosol] → Undecaprenyl phosphate-4-amino-4-deoxy-L-arabinose [periplasm]
   Genes: arnE and arnF

8. 4-amino-4-deoxy-L-arabinotransferase (LPS lipid A modification, periplasmic face of membrane))
   Core oligosaccharide lipid A + Undecaprenyl phosphate-4-amino-4-deoxy-L-arabinose → 4-Amino-4-deoxy-L-arabinose modified core oligosaccharide lipid A + Undecaprenyl phosphate  (periplasm)
   Genes: arnT

9. Arabinose modified core oligosaccharide lipid A transport via ABC system (periplasm to extracellular)
   4-Amino-4-deoxy-L-arabinose modified core oligosaccharide lipid A [periplasm] + ATP [cytosol] + H2O [cytosol] → 4-Amino-4-deoxy-L-arabinose modified core oligosaccharide lipid A [extracellular space] + ADP [cytosol] + H+ [cytosol] + Phosphate [cytosol]
   Genes: lptA and lptB and lptC and lptF and lptG

10. Core oligosaccharide lipid A transport via ABC system (periplasm to extracellular)
   ATP [cytosol] + Core oligosaccharide lipid A [periplasm] + H2O [cytosol] → ADP [cytosol] + Core oligosaccharide lipid A [extracellular space] + H+ [cytosol] + Phosphate [cytosol]
   Genes: lptA and lptB and lptC and lptF and lptG

11. Core oligosaccharide lipid A:hexadecanoate transferase (n-C16:0) (extracellular membrane)
   Core oligosaccharide lipid A + H+ + Hexadecanoate (n-C16:0) → H2O + Hepta-acylated core oligosaccharide lipid A (E. coli)  (extracellular space)
   Genes: crcA

12. Enterobacterial common antigen (x4) core oligosaccharide lipid A transport via ABC system (periplasm to extracellular)
   ATP [cytosol] + (enterobacterial common antigen)x4 core oligosaccharide lipid A [periplasm] + H2O [cytosol] → ADP [cytosol] + (enterobacterial common antigen)x4 core oligosaccharide lipid A [extracellular space] + H+ [cytosol] + Phosphate [cytosol]
   Genes: lptA and lptB and lptC and lptF and lptG

13. Enterobacterial common antigen transferase (flippase, cytoplasm to periplasm)
   Undecaprenyl-diphospho N-acetylglucosamine-N-acetylmannosaminuronate-N-acetamido-4,6-dideoxy-D-galactose [cytosol] → Undecaprenyl-diphospho N-acetylglucosamine-N-acetylmannosaminuronate-N-acetamido-4,6-dideoxy-D-galactose [periplasm]
   Genes: wzxE

14. Enterobacterial common antigen polymerase (periplasm)
   2 Undecaprenyl-diphospho N-acetylglucosamine-N-acetylmannosaminuronate-N-acetamido-4,6-dideoxy-D-galactose → (enterobacterial common antigen)x2 undecaprenyl-diphosphate + H+ + Undecaprenyl diphosphate  (periplasm)
   Genes: wzyE and wzzE

15. Enterobacterial common antigen polymerase (periplasm)
   (enterobacterial common antigen)x2 undecaprenyl-diphosphate + Undecaprenyl-diphospho N-acetylglucosamine-N-acetylmannosaminuronate-N-acetamido-4,6-dideoxy-D-galactose → (enterobacterial common antigen)x3 undecaprenyl-diphosphate + H+ + Undecaprenyl diphosphate  (periplasm)
   Genes: wzyE and wzzE

16. Enterobacterial common antigen polymerase (periplasm)
   (enterobacterial common antigen)x3 undecaprenyl-diphosphate + Undecaprenyl-diphospho N-acetylglucosamine-N-acetylmannosaminuronate-N-acetamido-4,6-dideoxy-D-galactose → (enterobacterial common antigen)x4 undecaprenyl-diphosphate + H+ + Undecaprenyl diphosphate  (periplasm)
   Genes: wzyE and wzzE

17. Glucosyltransferase I (LPS core synthesis)
   Inner core oligosaccharide lipid A (E coli) + UDPglucose → Glucosyl-inner core oligosaccharide lipid A + H+ + UDP  (cytosol)
   Genes: rfaG

18. KDO(2)-lipid IV A transport via ABC system (periplasm to extracellular)
   ATP [cytosol] + H2O [cytosol] + KDO(2)-lipid IV(A) [periplasm] → ADP [cytosol] + H+ [cytosol] + KDO(2)-lipid IV(A) [extracellular space] + Phosphate [cytosol]
   Genes: lptA and lptB and lptC and lptF and lptG

19. 3-deoxy -D-manno-octulosonic -acid 8-phosphate synthase, EC 2.5.1.55
   D-Arabinose 5-phosphate + H2O + Phosphoenolpyruvate → 3-Deoxy-D-manno-octulosonate 8-phosphate + Phosphate  (cytosol)
   Genes: kdsA

20. 3-deoxy-manno-octulosonate-8-phosphatase, EC 3.1.3.45
   H2O + 3-Deoxy-D-manno-octulosonate 8-phosphate → 3-Deoxy-D-manno-2-octulosonate + Phosphate  (cytosol)
   Genes: kdsC

21. 3-deoxy-manno-octulosonate cytidylyltransferase, EC 2.7.7.38
   CTP + 3-Deoxy-D-manno-2-octulosonate → CMP-3-deoxy-D-manno-octulosonate + Diphosphate  (cytosol)
   Genes: kdsB

22. 3-deoxy-D-manno-octulosonic acid transferase, EC 2.4.99.12
   CMP-3-deoxy-D-manno-octulosonate + 2,3,2'3'-Tetrakis(beta-hydroxymyristoyl)-D-glucosaminyl-1,6-beta-D-glucosamine 1,4'-bisphosphate → CMP + H+ + KDO-lipid IV(A)  (cytosol)
   Genes: kdtA

23. 3-deoxy-D-manno-octulosonic acid transferase, EC 2.4.99.13
   CMP-3-deoxy-D-manno-octulosonate + KDO-lipid IV(A) → CMP + H+ + KDO(2)-lipid IV(A)  (cytosol)
   Genes: kdtA

24. Endotoxin Synthesis (lauroyl transferase), EC 2.3.1.241
   Dodecanoyl-ACP (n-C12:0ACP) + KDO(2)-lipid IV(A) → Acyl carrier protein + KDO(2)-lipid IV(A) with laurate  (cytosol)
   Genes: lpxL

25. UDP-N-acetylglucosamine acyltransferase, EC 2.3.1.129
   (R)-3-Hydroxytetradecanoyl-[acyl-carrier protein] + UDP-N-acetyl-D-glucosamine ⇌ Acyl carrier protein + UDP-3-O-(3-hydroxytetradecanoyl)-N-acetylglucosamine  (cytosol)
   Genes: acpP and lpxA

26. UDP-3-O-acetylglucosamine deacetylase, EC 3.5.1.108
   H2O + UDP-3-O-(3-hydroxytetradecanoyl)-N-acetylglucosamine → Acetate + UDP-3-O-(3-hydroxytetradecanoyl)-D-glucosamine  (cytosol)
   Genes: lpxC

27. UDP-3-O-(3-hydroxymyristoyl)glucosamine acyltransferase, EC 2.3.1.191
   (R)-3-Hydroxytetradecanoyl-[acyl-carrier protein] + UDP-3-O-(3-hydroxytetradecanoyl)-D-glucosamine → Acyl carrier protein + H+ + UDP-2,3-bis(3-hydroxytetradecanoyl)glucosamine  (cytosol)
   Genes: lpxD

28. Lipid A disaccaride synthase, EC 2.4.1.182
   2,3-Bis(3-hydroxytetradecanoyl)-beta-D-glucosaminyl 1-phosphate + UDP-2,3-bis(3-hydroxytetradecanoyl)glucosamine → H+ + Lipid A Disaccharide + UDP  (cytosol)
   Genes: lpxB

29. Tetraacyldisaccharide 4'kinase, EC 2.7.1.130
   ATP + Lipid A Disaccharide → ADP + H+ + 2,3,2'3'-Tetrakis(beta-hydroxymyristoyl)-D-glucosaminyl-1,6-beta-D-glucosamine 1,4'-bisphosphate  (cytosol)
   Genes: lpxK

30. UDP-sugar hydrolase, EC 3.6.1.54
   H2O + UDP-2,3-bis(3-hydroxytetradecanoyl)glucosamine → 2 H+ + 2,3-Bis(3-hydroxytetradecanoyl)-beta-D-glucosaminyl 1-phosphate + UMP  (cytosol)
   Genes: lpxH

31. Endotoxin Synthesis (myristoyl transferase), EC 2.3.1.243
   KDO(2)-lipid IV(A) with laurate + Myristoyl-ACP (n-C14:0ACP) → Acyl carrier protein + KDO(2)-lipid (A)  (cytosol)
   Genes: lpxM

32. Heptosyltransferase I (LPS core synthesis), EC 2.4
   ADP-L-glycero-D-manno-heptose + KDO(2)-lipid (A) → ADP + H+ + Heptosyl-kdo2-lipidA  (cytosol)
   Genes: RfaC

33. Heptosyltransferase II (LPS core synthesis), EC 2
   ADP-L-glycero-D-manno-heptose + Heptosyl-kdo2-lipidA → ADP + H+ + Heptosyl-heptosyl-kdo2-lipidA  (cytosol)
   Genes: rfaF

34. LPS heptose kinase I (LPS core synthesis)
   ATP + Heptosyl-heptosyl-kdo2-lipidA → ADP + H+ + Phospho-heptosyl-heptosyl-kdo2-lipidA  (cytosol)
   Genes: rfaP

35. Heptosyltransferase III (LPS core synthesis)
   ADP-L-glycero-D-manno-heptose + Phospho-heptosyl-heptosyl-kdo2-lipidA → ADP + H+ + Heptosyl-phospho-heptosyl-heptosyl-kdo2-lipidA  (cytosol)
   Genes: rfaQ

36. Lipid A transport via ABC system (periplasm)
   ATP [cytosol] + H2O [cytosol] + KDO(2)-lipid (A) [cytosol] → ADP [cytosol] + H+ [cytosol] + KDO(2)-lipid (A) [periplasm] + Phosphate [cytosol]
   Genes: msbA

37. Lipid A transport via ABC system (periplasm to extracellular)
   ATP [cytosol] + H2O [cytosol] + KDO(2)-lipid (A) [periplasm] → ADP [cytosol] + H+ [cytosol] + KDO(2)-lipid (A) [extracellular space] + Phosphate [cytosol]
   Genes: lptA and lptB and lptC and lptF and lptG

38. Lipid A:hexadecanoate transferase (n-C16:0) (extracellular membrane)
   H+ + Hexadecanoate (n-C16:0) + KDO(2)-lipid (A) → H2O + Hepta-acylated KDO(2)-lipid (A)  (extracellular space)
   Genes: crcA

39. Phosphoethanolamine transferase (c-C16:1)
   KDO(2)-lipid (A) + Phosphatidylethanolamine (dihexadec-9enoyl, n-C16:1) → 1,2-Diacyl-sn-glycerol (dihexadec-9-enoyl, n-C16:1) + Phosphoethanolamine KDO(2)-lipid (A)  (periplasm)
   Genes: eptB

40. Phosphoethanolamine lipid A transport via ABC system (periplasm to extracellular)
   ATP [cytosol] + Phosphoethanolamine KDO(2)-lipid (A) [periplasm] + H2O [cytosol] → ADP [cytosol] + Phosphoethanolamine KDO(2)-lipid (A) [extracellular space] + H+ [cytosol] + Phosphate [cytosol]
   Genes: lptA and lptB and lptC and lptF and lptG

41. Phosphoethanolamine transferase (c-C16:1)
   KDO(2)-lipid (A) + Phosphatidylethanolamine (dioctadec-11-enoyl, n-C18:1) → 1,2-Diacyl-sn-glycerol (dioctadec-11-enoyl, n-C18:1) + Phosphoethanolamine KDO(2)-lipid (A)  (periplasm)
   Genes: eptB

42. Endotoxin Synthesis (palmitoleoyl ACP)
   Cis-hexadec-9-enoyl-[acyl-carrier protein] (n-C16:1) + KDO(2)-lipid IV(A) → Acyl carrier protein + KDO(2)-lipid IV(A) with palmitoleoyl  (cytosol)
   Genes: ddg

43. Endotoxin Synthesis (myristoyl transferase)
   KDO(2)-lipid IV(A) with palmitoleoyl + Myristoyl-ACP (n-C14:0ACP) → Acyl carrier protein + Cold adapted KDO(2)-lipid (A)  (cytosol)
   Genes: lpxM

44. Lipid (cold) A transport via ABC system (periplasm)
   ATP [cytosol] + H2O [cytosol] + Cold adapted KDO(2)-lipid (A) [cytosol] → ADP [cytosol] + H+ [cytosol] + Cold adapted KDO(2)-lipid (A) [periplasm] + Phosphate [cytosol]
   Genes: msbA

45. Cold lipid A transport via ABC system (periplasm to extracellular)
   ATP [cytosol] + H2O [cytosol] + Cold adapted KDO(2)-lipid (A) [periplasm] → ADP [cytosol] + H+ [cytosol] + Cold adapted KDO(2)-lipid (A) [extracellular space] + Phosphate [cytosol]
   Genes: lptA and lptB and lptC and lptF and lptG

46. O16 antigen (x4) core oligosaccharide lipid A transport via ABC system (periplasm to extracellular)
   ATP [cytosol] + H2O [cytosol] + (O16 antigen)x4 core oligosaccharide lipid A [periplasm] → ADP [cytosol] + H+ [cytosol] + (O16 antigen)x4 core oligosaccharide lipid A [extracellular space] + Phosphate [cytosol]
   Genes: lptA and lptB and lptC and lptF and lptG

47. Rhamanosyl-N-acetylglucosamyl-undecaprenyl diphosphate O-acetyltransferase (LPS O16 antigen biosynthesis)
   Acetyl-CoA + Rhamanosyl-N-acetylglucosamyl-undecaprenyl diphosphate → O-acetyl-rhamanosyl-N-acetylglucosamyl-undecaprenyl diphosphate + CoA  (cytosol)
   Genes: wbbJ

48. Glucosyltransferase II (LPS O16 antigen biosynthesis)
   Galactofuranosyl-glucosyl-O-acetyl-rhamanosyl-N-acetylglucosamyl-undecaprenyl diphosphate + UDPglucose → H+ + O16 antigen undecaprenyl diphosphate + UDP  (cytosol)

49. Sedoheptulose 7-phosphate isomerase, EC 5.3.1.28
   Sedoheptulose 7-phosphate → D-Glycero-D-manno-heptose 7-phosphate  (cytosol)
   Genes: lpcA

50. D-glycero-D-manno-heptose 7-phosphate kinase
   ATP + D-Glycero-D-manno-heptose 7-phosphate → ADP + D-Glycero-D-manno-heptose 1,7-bisphosphate + H+  (cytosol)
   Genes: rfaE

51. D-glycero-D-manno-heptose 1,7-bisphosphate phosphatase
   D-Glycero-D-manno-heptose 1,7-bisphosphate + H2O → D-Glycero-D-manno-heptose 1-phosphate + Phosphate  (cytosol)
   Genes: gmhB

52. D-glycero-D-manno-hepose 1-phosphate adenyltransferase, EC 2.7.7.70
   ATP + D-Glycero-D-manno-heptose 1-phosphate + H+ → ADP-D-glycero-D-manno-heptose + Diphosphate  (cytosol)
   Genes: rfaE

53. ADP-D-glycero-D-manno-heptose epimerase, EC 5.1.3.20
   ADP-D-glycero-D-manno-heptose → ADP-L-glycero-D-manno-heptose  (cytosol)
   Genes: rfaD

54. UDP-glucuronate C-4'' decarboxylase, EC 1.1.1.305
   NAD+ + UDP-D-glucuronate → CO2 + NADH + UDP-4-keto-pyranose  (cytosol)
   Genes: arnA

55. UDP-4''-ketopentose:UDP-4-amino-4-deoxy-L-arabinose aminotransferase, EC 2.6.1.87
   L-Glutamate + UDP-4-keto-pyranose ⇌ 2-Oxoglutarate + Uridine 5''-diphospho-{beta}-4-deoxy-4-amino-L-arabinose  (cytosol)
   Genes: arnB

56. UDP-L-Ara4N formyltransferase, EC 2.1.2.13
   10-Formyltetrahydrofolate + Uridine 5''-diphospho-{beta}-4-deoxy-4-amino-L-arabinose → H+ + 5,6,7,8-Tetrahydrofolate + Uridine 5''-diphospho-{beta}-4-deoxy-4-formamido-L-arabinose  (cytosol)
   Genes: arnA

Genes: lptA, lptB, lptC, lptF, lptG, rfaD, yeiU, msbA, lpxL, lpxM, ddg, wzyE, wzzE, wzxE, rfaG, rfaE, gmhB, rfaP, RfaC, rfaF, rfaQ, crcA, lpxB, kdsB, kdsC, kdsA, kdtA, arnT, wbbJ, eptB, lpcA, lpxK, lpxD, acpP, lpxA, arnA, arnB, lpxC, arnE, arnF, arnD, arnC, lpxH